linsidomine
Homo sapiens, Comparative Toxicogenomics Database, MeSH C002385

Linsidomine results in increased expression of mRNA:
- ATF4, DDIT3 (PMID 21703327)
- CASP3 (PMID 12880480)
- HMOX1 (PMID 10423162)
- ITPR1 (PMID 17241155)
- SOD2 (PMID 9741582)

Linsidomine results in increased expression of protein:
- CASP3, PRKN, SNCA (PMID 12880480)
- NOS2 (PMID 23174672)

Linsidomine results in increased phosphorylation of protein:
- EIF2AK3, EIF2S1 (PMID 21703327)
- MAPK8 (PMID 34519134)

Linsidomine results in decreased expression of protein:
- BCL2 (PMID 23174672)
- CLDN5 (PMID 34391839)

Linsidomine results in increased cleavage of protein:
- CASP3 (PMID 23174672)
- PARP1 (PMID 34519134)

Linsidomine results in decreased activity of protein:
- NAT1 (PMID 14672957)
- PARP1 (PMID 31152818)

Linsidomine results in increased expression of:
- BAX (PMID 16291239)

Linsidomine results in decreased expression of:
- BCL2 (PMID 16291239)

Linsidomine results in increased activity of protein:
- CASP3 (PMID 16291239)

Linsidomine results in increased expression of protein modified form:
- CASP3 (PMID 23174672)

Linsidomine results in decreased folding of protein:
- PARP1 (PMID 31152818)

Interactions in context:
- MT1A inhibits the reaction [linsidomine results in increased expression of BAX] (PMID 16291239)
- MT1A inhibits the reaction [linsidomine results in decreased expression of BCL2] (PMID 16291239)
- Plant Extracts inhibits the reaction [linsidomine results in decreased expression of BCL2 protein] (PMID 23174672)
- [linsidomine co-treated with Peroxynitrous Acid] results in increased nitrosation of CACNA1C protein (PMID 17551092)
- Melatonin inhibits the reaction [linsidomine results in increased expression of CASP3 mRNA] (PMID 12880480)
- MT1A inhibits the reaction [linsidomine results in increased activity of CASP3 protein] (PMID 16291239)
- Plant Extracts inhibits the reaction [linsidomine results in increased cleavage of CASP3 protein] (PMID 23174672)
- Plant Extracts inhibits the reaction [linsidomine results in increased expression of CASP3 protein modified form] (PMID 23174672)
- Selegiline inhibits the reaction [linsidomine results in increased expression of CASP3 mRNA] (PMID 12880480)
- Selegiline inhibits the reaction [linsidomine results in increased expression of CASP3 protein] (PMID 12880480)
- Ubiquinone inhibits the reaction [linsidomine results in increased expression of CASP3 mRNA] (PMID 12880480)
- linsidomine results in decreased activity of and results in decreased expression of CAT protein (PMID 23174672)
- Plant Extracts inhibits the reaction [linsidomine results in decreased activity of and results in decreased expression of CAT protein] (PMID 23174672)
- [linsidomine results in increased abundance of Nitric Oxide] inhibits the reaction [Etoposide results in increased activity of FASLG promoter] (PMID 10811113)
- [linsidomine results in increased abundance of Nitric Oxide] inhibits the reaction [N-caproylsphingosine results in increased activity of FASLG promoter] (PMID 10811113)
- [linsidomine co-treated with Nitroprusside] results in increased expression of HMOX1 mRNA (PMID 10423162)
- [linsidomine co-treated with S-Nitrosoglutathione] results in increased expression of HMOX1 mRNA (PMID 10423162)
- Cycloheximide inhibits the reaction [linsidomine results in increased expression of ITPR1 mRNA] (PMID 17241155)
- Dactinomycin inhibits the reaction [linsidomine results in increased expression of ITPR1 mRNA] (PMID 17241155)
- KEAP1 mRNA affects the susceptibility to linsidomine (PMID 16092930)
- bosutinib affects the reaction [linsidomine results in increased phosphorylation of MAPK8 protein] (PMID 34519134)
- [linsidomine results in increased expression of NFE2L2 protein] which results in decreased susceptibility to Oxidopamine (PMID 16092930)
- NFE2L2 protein results in decreased susceptibility to linsidomine (PMID 16092930)
- [linsidomine results in increased expression of NOS2 protein] which results in increased chemical synthesis of Nitrites (PMID 23174672)
- Plant Extracts inhibits the reaction [linsidomine results in increased expression of NOS2 protein] (PMID 23174672)
- [Plant Extracts inhibits the reaction [linsidomine results in increased expression of NOS2 protein]] which results in decreased chemical synthesis of Nitrites (PMID 23174672)
- bosutinib affects the reaction [linsidomine results in increased cleavage of PARP1 protein] (PMID 34519134)
- [bosutinib co-treated with linsidomine] affects the expression of PARP1 protein (PMID 34519134)
- linsidomine inhibits the reaction [PARP1 protein binds to Zinc] (PMID 31152818)
- linsidomine results in decreased activity of and results in increased nitrosation of PARP1 protein (PMID 31152818)
- Selegiline inhibits the reaction [linsidomine results in increased expression of PRKN protein] (PMID 12880480)
- Selegiline inhibits the reaction [linsidomine results in increased expression of SNCA protein] (PMID 12880480)
- linsidomine results in decreased activity of and results in decreased expression of SOD1 protein (PMID 23174672)
- Plant Extracts inhibits the reaction [linsidomine results in decreased activity of and results in decreased expression of SOD1 protein] (PMID 23174672)
- Acetylcysteine inhibits the reaction [linsidomine results in increased expression of SOD2 mRNA] (PMID 9741582)
- Cysteine inhibits the reaction [linsidomine results in increased expression of SOD2 mRNA] (PMID 9741582)
- SOD2 protein results in increased susceptibility to linsidomine (PMID 10511315)

Effects on cell and tissue processes:
- linsidomine results in increased apoptotic DNA fragmentation, in Nervous System, Cell Line, Tumor (PMID 10395028)
- linsidomine results in increased apoptotic DNA fragmentation, in U937 Cells (PMID 10816077)
- [linsidomine results in increased abundance of Peroxynitrous Acid] inhibits the reaction [Lipopolysaccharides results in decreased apoptotic process], in Neutrophils, Cells, Cultured (PMID 9801076)
- [linsidomine results in increased abundance of Peroxynitrous Acid] which results in increased apoptotic process, in Neutrophils, Cells, Cultured (PMID 9801076)
- linsidomine results in increased apoptotic process, in U937 Cells (PMID 10816077)
- 6-hydroxy-2,5,7,8-tetramethylchroman-2-carboxylic acid inhibits the reaction [linsidomine results in increased cell death], in Neurons, Cell Line, Tumor (PMID 11809906)
- CAT protein inhibits the reaction [linsidomine results in increased cell death], in Neurons, Cell Line, Tumor (PMID 11809906)
- linsidomine results in increased cell death, in Nervous System, Cell Line, Tumor (PMID 10395028)
- linsidomine results in increased cell death, in Gingiva, Fibroblasts, Cells, Cultured (PMID 11245857)
- linsidomine results in increased cell death, in Neurons, Cell Line, Tumor (PMID 11809906)
- Morphine inhibits the reaction [linsidomine results in increased cell death], in Nervous System, Cell Line, Tumor (PMID 10395028)
- Quercetin inhibits the reaction [linsidomine results in increased cell death], in Neurons, Cell Line, Tumor (PMID 11809906)
- Rutin inhibits the reaction [linsidomine results in increased cell death], in Neurons, Cell Line, Tumor (PMID 11809906)
- bosutinib inhibits the reaction [linsidomine results in decreased cellular metabolic process], in Neurons, Cell Line, Tumor (PMID 34519134)
- linsidomine results in decreased cellular metabolic process, in Neurons, Cell Line, Tumor (PMID 34519134)
- bosutinib affects the reaction [linsidomine results in increased cysteine-type endopeptidase activity], in Neurons, Cell Line, Tumor (PMID 34519134)
- linsidomine results in increased cysteine-type endopeptidase activity, in Brain, Microvessels, Endothelial Cells (PMID 34391839)
- linsidomine results in increased cysteine-type endopeptidase activity, in Neurons, Cell Line, Tumor (PMID 34519134)
- linsidomine results in increased nitric oxide-cGMP-mediated signaling pathway, in Neutrophils, Cells, Cultured (PMID 8549643)
- [linsidomine results in increased nitric oxide-cGMP-mediated signaling pathway] which results in increased abundance of Cyclic GMP, in Neutrophils, Cells, Cultured (PMID 8549643)
- linsidomine affects peptidyl-tyrosine modification, in Brain, Microvessels, Endothelial Cells (PMID 34391839)
- [linsidomine affects peptidyl-tyrosine modification] which results in increased abundance of 3-nitrotyrosine, in Brain, Microvessels, Endothelial Cells (PMID 34391839)
- linsidomine affects the reaction [Daunorubicin results in decreased positive regulation of cell population proliferation], in HL-60 Cells (PMID 27816693)
- linsidomine results in decreased positive regulation of cell population proliferation, in Cell Line, Tumor (PMID 10511315)
- linsidomine results in decreased positive regulation of cell population proliferation, in HL-60 Cells (PMID 27816693)
- SOD2 protein promotes the reaction [linsidomine results in decreased positive regulation of cell population proliferation], in Cell Line, Tumor (PMID 10511315)
- linsidomine inhibits the reaction [N-Formylmethionine Leucyl-Phenylalanine results in increased positive regulation of neutrophil degranulation], in Neutrophils, Cells, Cultured (PMID 8549643)
- bosutinib inhibits the reaction [linsidomine results in increased protein poly-ADP-ribosylation], in Neurons, Cell Line, Tumor (PMID 34519134)
- linsidomine results in increased protein poly-ADP-ribosylation, in Neurons, Cell Line, Tumor (PMID 34519134)
- linsidomine results in increased proteolysis, in Brain, Microvessels, Endothelial Cells (PMID 34391839)
